S-adenosyl-L-methionine biosynthesis in Glaesserella parasuis serovar 5 (strain SH0165) (Haemophilus parasuis)

Class: Amino-acid biosynthesis

Sub-pathway: S-adenosyl-L-methionine from L-methionine
Step 1 of 1: S-adenosylmethionine synthase, gene metK (HAPS_0500), UniProt B8F4B2, EC 2.5.1.6
  L-methionine + ATP + H2O = S-adenosyl-L-methionine + phosphate + diphosphate [RHEA:21080]
  Cofactors: Mg(2+), K(+)
  Location: Cytoplasm
  Function: Catalyzes the formation of S-adenosylmethionine (AdoMet) from methionine and ATP. The overall synthetic reaction is composed of two sequential steps, AdoMet formation and the subsequent tripolyphosphate hydrolysis which occurs prior to release of AdoMet from the enzyme.
  Evidence for the pathway: by sequence model
